ZBTB47 (Homo sapiens): relations recorded in Comparative Toxicogenomics Database
Gene-to-gene relations here were derived automatically, often by joining two papers through a shared chemical. They need not mean that one gene acts on the other.

ZBTB47 has its expression controlled by NOG [PMID 27188386].
ZBTB47 is affected by CGP 52608 [PMID 28238834]; N(alpha)-methyl-L-tryptophan [PMID 31054353]; acrylamide [PMID 32763439]; aflatoxin B1 [PMID 27153756]; all-trans-retinoic acid [PMID 23724009, 33167477]; aristolochic acid A [PMID 33212167]; benzo[a]pyrene [PMID 27901495]; butanal [PMID 26079696]; cisplatin [PMID 27594783]; dicrotophos [PMID 28302478]; dorsomorphin [PMID 27188386]; methyl methanesulfonate [PMID 23649840]; methylmercury chloride [PMID 28001369]; p-chloromercuribenzoic acid [PMID 26272509, 27188386]; urethane [PMID 28818685]; valproic acid [PMID 28001369, 29154799].
ZBTB47 is in a complex with RORA.